(4,5-dibromo-1H-pyrrole-2-carbonyl)-[peptidyl-carrier protein] (cpd42719) in ModelSEED biochemistry

Formed in:
- O2 + HBr + FADH2 + (5-bromo-1H-pyrrole-2-carbonyl)-[peptidyl-carrier protein] <=> 2 H2O + FAD + (4,5-dibromo-1H-pyrrole-2-carbonyl)-[peptidyl-carrier protein] (rxn54104)
Consumed in:
- O2 + HBr + FADH2 + (4,5-dibromo-1H-pyrrole-2-carbonyl)-[peptidyl-carrier protein] <=> 2 H2O + FAD + (3,4,5-tribromo-1H-pyrrole-2-carbonyl)-[peptidyl-carrier protein] (rxn54105)